Chlorpromazine
Rattus norvegicus, Comparative Toxicogenomics Database, MeSH D002746

Chlorpromazine results in decreased expression of mRNA:
- Abcb6, Abcc3, Agrn, Ak3, Arhgef10, Col4a1, Cth, Fbxo22, Fech, Fgr, Gclc, Insig2, Msc, Nedd9, Nfe2l2, Pdia5, Pir, Pmepa1, Rnd1, Rnd3, Rnf121, Sesn1, Sik1, Slco2b1, Trafd1, Txn1, Unkl, Xbp1, Xpc (PMID 25596134)
- Calr, Cited2, Cyp2c11, Rara (PMID 18246545)
- Abcb11, Nr1h4, Slc10a1, Slco1a1 (PMID 27765674)
- Ccnd1, Cgref1 (PMID 17202759)
- Hspa2, Hspb1 (PMID 36751017)
- Ibsp (PMID 16294319)

Chlorpromazine results in increased expression of mRNA:
- Abcb9, Aldoa, Arfgef2, Bnip3, Cyp1a2, Ddit3, Eif1, Eno2, Ero1a, Gdf15, Gpnmb, Hmox1, Mdm2, Nampt, Ninj1, Pdk1, Pdk4, Plin2, Ppp1r15a, Runx1, Sat1, Slc12a8, Slc1a5, Slc3a2, Slc6a6, Spsb1, Strbp, Tiparp, Tnfaip8, Vegfb, Wars1 (PMID 25596134)
- Hspa2, Hspb1, Hspd1, Hspe1 (PMID 36751017)
- Abcc2 (PMID 27765674)
- Cdkn1a (PMID 20368687)
- Cox8a (PMID 18246545)
- Cyp1a1 (PMID 17202759)
- Map2 (PMID 15079866)
- Mapkapk2 (PMID 19441803)
- Mt1a (PMID 8128501)

Chlorpromazine affects the activity of protein:
- Ahr, Atf4, Hif1a, Nfe2l2, Pparg, Tp53, Xbp1 (PMID 25596134)
- Abcb1b (PMID 12626638)

Chlorpromazine affects the expression of mRNA:
- Bdnf, Ccn3, Cort, Gfap, Hmox1, Nefh (PMID 31324950)
- Cox8a, Cyp1a2 (PMID 18246545)

Chlorpromazine results in decreased activity of protein:
- Adra1a, Adra1b (PMID 23611293)
- G6pd, Ldhc (PMID 33548410)
- Gsr (PMID 6693892)
- Kcnn2 (PMID 10915830)
- Slc19a1 (PMID 17482559)

Chlorpromazine results in decreased expression of protein:
- Atp6v1b2, Ndufs3 (PMID 19441803)
- Cat (PMID 12010767)
- Hspa2 (PMID 36751017)

Chlorpromazine results in decreased phosphorylation of protein:
- Acaca, Akt1, Prkaa1 (PMID 17512020)

Chlorpromazine results in increased expression of protein:
- Gpt (PMID 35722787)
- Lep (PMID 17512020)
- Nppb (PMID 36751017)

Chlorpromazine results in decreased activity of:
- Cat (PMID 17513028)

Chlorpromazine results in increased expression of:
- Egr1 (PMID 20368687)

Chlorpromazine results in decreased secretion of protein:
- Ins1 (PMID 18308779)

Interactions in context:
- Chlorpromazine inhibits the reaction [Lithium results in increased expression of AVP protein] (PMID 3976404)
- Carvedilol inhibits the reaction [Chlorpromazine results in decreased expression of CAT protein] (PMID 12010767)
- Zolpidem inhibits the reaction [Chlorpromazine results in decreased activity of CAT] (PMID 17513028)
- [EGR1 binds to CDKN1A promoter] promotes the reaction [Chlorpromazine results in increased expression of CDKN1A mRNA] (PMID 20368687, 20368687)
- EGR1 promotes the reaction [Chlorpromazine results in increased expression of CDKN1A mRNA] (PMID 20368687)
- Chlorpromazine inhibits the reaction [Tetrachlorodibenzodioxin results in increased activity of CYP1A1 protein] (PMID 18493746)
- MAPK1 affects the reaction [Chlorpromazine results in increased expression of EGR1] (PMID 20368687)
- MAPK3 affects the reaction [Chlorpromazine results in increased expression of EGR1] (PMID 20368687)
- coenzyme Q10 inhibits the reaction [Chlorpromazine results in decreased activity of G6PD protein] (PMID 33548410)
- [Taurine co-treated with coenzyme Q10] inhibits the reaction [Chlorpromazine results in decreased activity of G6PD protein] (PMID 33548410)
- Taurine inhibits the reaction [Chlorpromazine results in decreased activity of G6PD protein] (PMID 33548410)
- herbimycin inhibits the reaction [Chlorpromazine results in decreased expression of IBSP mRNA] (PMID 16294319)
- U 0126 inhibits the reaction [Chlorpromazine results in decreased expression of IBSP mRNA] (PMID 16294319)
- Chlorpromazine results in decreased expression of and results in decreased phosphorylation of IRS2 protein (PMID 17512020)
- Chlorpromazine results in decreased expression of and results in increased degradation of IRS2 protein (PMID 18308779)
- coenzyme Q10 inhibits the reaction [Chlorpromazine results in decreased activity of LDHC protein] (PMID 33548410)
- [Taurine co-treated with coenzyme Q10] inhibits the reaction [Chlorpromazine results in decreased activity of LDHC protein] (PMID 33548410)
- Taurine inhibits the reaction [Chlorpromazine results in decreased activity of LDHC protein] (PMID 33548410)
- Chlorpromazine inhibits the reaction [SLC19A1 protein results in increased uptake of Methotrexate] (PMID 17482559)
- Chlorpromazine inhibits the reaction [Copper inhibits the reaction [Trientine results in decreased activity of SOD1 protein]] (PMID 22362149)
- Chlorpromazine inhibits the reaction [[Oxygen deficiency co-treated with Glucose deficiency] results in increased phosphorylation of SRC protein] (PMID 29702141)

Effects on cell and tissue processes:
- Chlorpromazine results in decreased 3beta-hydroxysteroid dehydrogenase activity, in Testis (PMID 33548410)
- coenzyme Q10 inhibits the reaction [Chlorpromazine results in decreased 3beta-hydroxysteroid dehydrogenase activity], in Testis (PMID 33548410)
- [Taurine co-treated with coenzyme Q10] inhibits the reaction [Chlorpromazine results in decreased 3beta-hydroxysteroid dehydrogenase activity], in Testis (PMID 33548410)
- Taurine inhibits the reaction [Chlorpromazine results in decreased 3beta-hydroxysteroid dehydrogenase activity], in Testis (PMID 33548410)
- Chlorpromazine results in decreased acrosome reaction, in Epididymis, Spermatozoa (PMID 33548410)
- coenzyme Q10 inhibits the reaction [Chlorpromazine results in decreased acrosome reaction], in Epididymis, Spermatozoa (PMID 33548410)
- [Taurine co-treated with coenzyme Q10] inhibits the reaction [Chlorpromazine results in decreased acrosome reaction], in Epididymis, Spermatozoa (PMID 33548410)
- Taurine inhibits the reaction [Chlorpromazine results in decreased acrosome reaction], in Epididymis, Spermatozoa (PMID 33548410)
- Chlorpromazine results in decreased androst-4-ene-3,17-dione biosynthetic process, in Ovary, Theca Cells (PMID 28322891)
- Chlorpromazine results in decreased ATPase-coupled intramembrane lipid transporter activity, in Testis (PMID 33548410)
- coenzyme Q10 inhibits the reaction [Chlorpromazine results in decreased ATPase-coupled intramembrane lipid transporter activity], in Testis (PMID 33548410)
- [Taurine co-treated with coenzyme Q10] inhibits the reaction [Chlorpromazine results in decreased ATPase-coupled intramembrane lipid transporter activity], in Testis (PMID 33548410)
- Taurine inhibits the reaction [Chlorpromazine results in decreased ATPase-coupled intramembrane lipid transporter activity], in Testis (PMID 33548410)
- Chlorpromazine results in decreased ATP biosynthetic process, in Ovary, Theca Cells (PMID 28322891)
- [[Cholic Acids co-treated with Deoxycholic Acid] results in increased susceptibility to Chlorpromazine] which results in decreased ATP biosynthetic process, in Liver (PMID 28391356)
- Chlorpromazine results in decreased calcium-dependent ATPase activity, in Testis (PMID 33548410)
- coenzyme Q10 inhibits the reaction [Chlorpromazine results in decreased calcium-dependent ATPase activity], in Testis (PMID 33548410)
- [Taurine co-treated with coenzyme Q10] inhibits the reaction [Chlorpromazine results in decreased calcium-dependent ATPase activity], in Testis (PMID 33548410)
- Taurine inhibits the reaction [Chlorpromazine results in decreased calcium-dependent ATPase activity], in Testis (PMID 33548410)
- Chlorpromazine results in decreased cellular metabolic process, in Epididymis, Spermatozoa (PMID 33548410)
- coenzyme Q10 inhibits the reaction [Chlorpromazine results in decreased cellular metabolic process], in Epididymis, Spermatozoa (PMID 33548410)
- [Taurine co-treated with coenzyme Q10] inhibits the reaction [Chlorpromazine results in decreased cellular metabolic process], in Epididymis, Spermatozoa (PMID 33548410)
- Taurine inhibits the reaction [Chlorpromazine results in decreased cellular metabolic process], in Epididymis, Spermatozoa (PMID 33548410)
- Chlorpromazine results in increased cellular response to light stimulus, in Skin (PMID 18264593)
- Chlorpromazine results in increased detection of oxidative stress, in Liver (PMID 24486436)
- Chlorpromazine results in decreased estradiol 17-beta-dehydrogenase activity, in Testis (PMID 33548410)
- coenzyme Q10 inhibits the reaction [Chlorpromazine results in decreased estradiol 17-beta-dehydrogenase activity], in Testis (PMID 33548410)
- [Taurine co-treated with coenzyme Q10] inhibits the reaction [Chlorpromazine results in decreased estradiol 17-beta-dehydrogenase activity], in Testis (PMID 33548410)
- Taurine inhibits the reaction [Chlorpromazine results in decreased estradiol 17-beta-dehydrogenase activity], in Testis (PMID 33548410)
- Chlorpromazine inhibits the reaction [Serotonin results in increased inhibitory postsynaptic potential], in Olfactory Pathways, Pyramidal Cells (PMID 7513386)
- Chlorpromazine results in increased lactate biosynthetic process, in Ovary, Theca Cells (PMID 28322891)
- Chlorpromazine affects lipid metabolic process, in Serum (PMID 35722787)
- [Chlorpromazine affects lipid metabolic process] which affects the abundance of Lysophosphatidylcholines, in Serum (PMID 35722787)
- Carvedilol inhibits the reaction [Chlorpromazine results in increased membrane lipid catabolic process], in Prosencephalon (PMID 12010767)
- Chlorpromazine inhibits the reaction [diethyl maleate results in increased membrane lipid catabolic process], in Liver, Hepatocytes (PMID 6284950)
- Chlorpromazine results in decreased membrane lipid catabolic process, in Brain (PMID 6693892, 6896723)
- Chlorpromazine results in increased membrane lipid catabolic process, in Cerebral Cortex (PMID 18193111)
- Chlorpromazine results in increased membrane lipid catabolic process, in Corpus Striatum (PMID 17513028, 18193111)
- Chlorpromazine results in increased membrane lipid catabolic process, in Prosencephalon (PMID 12010767)
- U 74500A inhibits the reaction [Chlorpromazine results in increased membrane lipid catabolic process], in Cerebral Cortex (PMID 18193111)
- U 74500A inhibits the reaction [Chlorpromazine results in increased membrane lipid catabolic process], in Corpus Striatum (PMID 18193111)
- Zolpidem inhibits the reaction [Chlorpromazine results in increased membrane lipid catabolic process], in Corpus Striatum (PMID 17513028)
- Chlorpromazine results in decreased NADH dehydrogenase (ubiquinone) activity, in Ovary, Theca Cells, Mitochondria (PMID 28322891)
- Chlorpromazine results in increased negative regulation of neuronal action potential, in Cerebral Cortex, Neurons, Cells, Cultured (PMID 29596924)
- Chlorpromazine results in increased phospholipid biosynthetic process, in Hepatocytes, Cell Line (PMID 28552552)
- Chlorpromazine results in increased positive regulation of cell death, in Liver, Cell Line, Tumor (PMID 25686698)
- Chlorpromazine inhibits the reaction [[Oxygen deficiency co-treated with Glucose deficiency] results in increased positive regulation of NAD(P)H oxidase activity], in Myocytes, Cardiac, Cell Line (PMID 29702141)
- Chlorpromazine inhibits the reaction [[Oxygen deficiency co-treated with Glucose deficiency] results in increased positive regulation of reactive oxygen species biosynthetic process], in Myocytes, Cardiac, Cell Line (PMID 29702141)
- Chlorpromazine results in decreased progesterone biosynthetic process, in Ovary, Theca Cells (PMID 28322891)
- Chlorpromazine results in decreased proton-transporting ATPase activity, rotational mechanism, in Testis (PMID 33548410)
- coenzyme Q10 inhibits the reaction [Chlorpromazine results in decreased proton-transporting ATPase activity, rotational mechanism], in Testis (PMID 33548410)
- [Taurine co-treated with coenzyme Q10] inhibits the reaction [Chlorpromazine results in decreased proton-transporting ATPase activity, rotational mechanism], in Testis (PMID 33548410)
- Taurine inhibits the reaction [Chlorpromazine results in decreased proton-transporting ATPase activity, rotational mechanism], in Testis (PMID 33548410)
- Chlorpromazine results in decreased P-type sodium:potassium-exchanging transporter activity, in Testis (PMID 33548410)
- coenzyme Q10 inhibits the reaction [Chlorpromazine results in decreased P-type sodium:potassium-exchanging transporter activity], in Testis (PMID 33548410)
- [Taurine co-treated with coenzyme Q10] inhibits the reaction [Chlorpromazine results in decreased P-type sodium:potassium-exchanging transporter activity], in Testis (PMID 33548410)
- Taurine inhibits the reaction [Chlorpromazine results in decreased P-type sodium:potassium-exchanging transporter activity], in Testis (PMID 33548410)
- Chlorpromazine inhibits the reaction [Serotonin affects regulation of membrane potential], in Olfactory Pathways, Interneurons (PMID 7513386)
- Chlorpromazine results in decreased regulation of mitochondrial membrane potential, in Ovary, Theca Cells (PMID 28322891)
- Chlorpromazine results in decreased spermatogenesis, in Epididymis, Spermatozoa (PMID 33548410)
- coenzyme Q10 inhibits the reaction [Chlorpromazine results in decreased spermatogenesis], in Epididymis, Spermatozoa (PMID 33548410)
- [Taurine co-treated with coenzyme Q10] inhibits the reaction [Chlorpromazine results in decreased spermatogenesis], in Epididymis, Spermatozoa (PMID 33548410)
- Taurine inhibits the reaction [Chlorpromazine results in decreased spermatogenesis], in Epididymis, Spermatozoa (PMID 33548410)
- Chlorpromazine results in decreased sperm capacitation, in Epididymis, Spermatozoa (PMID 33548410)
- coenzyme Q10 inhibits the reaction [Chlorpromazine results in decreased sperm capacitation], in Epididymis, Spermatozoa (PMID 33548410)
- [Taurine co-treated with coenzyme Q10] inhibits the reaction [Chlorpromazine results in decreased sperm capacitation], in Epididymis, Spermatozoa (PMID 33548410)
- Taurine inhibits the reaction [Chlorpromazine results in decreased sperm capacitation], in Epididymis, Spermatozoa (PMID 33548410)
- Chlorpromazine results in decreased sperm motility, in Epididymis, Spermatozoa (PMID 33548410)
- coenzyme Q10 inhibits the reaction [Chlorpromazine results in decreased sperm motility], in Epididymis, Spermatozoa (PMID 33548410)
- [Taurine co-treated with coenzyme Q10] inhibits the reaction [Chlorpromazine results in decreased sperm motility], in Epididymis, Spermatozoa (PMID 33548410)
- Taurine inhibits the reaction [Chlorpromazine results in decreased sperm motility], in Epididymis, Spermatozoa (PMID 33548410)
- Chlorpromazine results in decreased ubiquinol-cytochrome-c reductase activity, in Ovary, Theca Cells, Mitochondria (PMID 28322891)
- Chlorpromazine results in decreased vasodilation, in Gastric Mucosa (PMID 47292)
